Protein: GABRB2 (gamma-aminobutyric acid type A receptor subunit beta2)
Species: Homo sapiens
Database: PhosphoSitePlus regulatory sites
Protein type: Channel, chloride; Channel, ligand-gated; Membrane protein, integral; Membrane protein, multi-pass; Transporter; Transporter, ion channel
UniProt: P47870

Modified sites with a known effect (1):
- T389 phosphorylation: LSPTRRTtNYDFSLY | domain Neur_chan_memb | function: activity, inhibited | note: channel current run-down is reduced in T389A mutant receptor;  i.e., phosphorylation may contribute to channel inhibition | PMID 19763268
